dibenzacridine
Homo sapiens, Comparative Toxicogenomics Database, MeSH C022289

Dibenzacridine metabolite results in increased expression of protein:
- GADD45A, H2AX (PMID 31051210)

Interactions in context:
- dibenzacridine inhibits the reaction [Androgens results in increased activity of AR protein] (PMID 28377212)

Effects on cell and tissue processes:
- dibenzacridine metabolite results in increased micronucleus organization, in Lymphocytes, Cell Line (PMID 31051210)
- dibenzacridine results in increased positive regulation of cell death, in Bone and Bones, Mesenchymal Stem Cells, Cell Line, Tumor (PMID 28377212)
